Pathway figure: Metabolic engineering modifications for (A) xylose utilization and (B) glucose utilization in E
Paper: Efficient synthesis of optically pure D-lactate from mixed sugars by engineered E. coli consortium. Xuemei Tan, et al. Biodes Res. 2026 Mar;8(1). PMC13109302, F1

Caption: Schematic diagram of metabolic engineering modifications for (A) xylose utilization and (B) glucose utilization in E. coli. Key genes/enzymes and metabolic pathways, glk: Glucose kinase, ptsI: EI enzyme in the PTS system, pps: Phosphoenolpyruvate synthase, ldhA: D-lactate dehydrogenase, dld: D-lactate oxidase, adhE: Alcohol dehydrogenase, poxB: Pyruvate oxidase, pta: Phosphotransacetylase, pflB: Pyruvate formate lyase, frdABC: Fumarate reductase, mgsA: Methylglyoxal synthase, PTS: Phosphotransferase system, EMP: Glycolysis pathway, PPP: Pentose phosphate pathway, TCA: Tricarboxylic acid cycle. Notations: Green italic genes: Genes knocked out in this study, Green dashed lines: Blocked metabolic pathways
